Reaction: 5-Oxoavermectin ''1b'' aglycone + NADPH + H+ <=> Avermectin B1b aglycone + NADP+
KEGG reaction R06475

Equation:
5-Oxoavermectin ''1b'' aglycone + NADPH + H+ <=> Avermectin B1b aglycone + NADP+

Compounds:
  NADPH (C00005, C21H30N7O17P3)
  NADP+ (C00006, C21H29N7O17P3)
  H+ (C00080, H)
  5-Oxoavermectin ''1b'' aglycone (C11962, C33H44O8)
  Avermectin B1b aglycone (C11963, C33H46O8)

Substrate-product pairs:
  NADPH / NADP+ (RC00001)
  5-Oxoavermectin ''1b'' aglycone / Avermectin B1b aglycone (RC01528)

Pathways:
  Biosynthesis of 12-, 14- and 16-membered macrolides (map00522)
  Metabolic pathways (map01100)
  Biosynthesis of secondary metabolites (map01110)

Modules:
  Avermectin biosynthesis, 2-methylbutanoyl-CoA/isobutyryl-CoA => 6,8a-Seco-6,8a-deoxy-5-oxoavermectin 1a/1b aglycone => avermectin A1a/B1a/A1b/B1b (M00777)

Orthologs:
  C-5 ketoreductase (aveF, K14373)

Comment:
  C-5 ketoreductase,AveF
